MNXR118775: reaction in the MetaNetX namespace

Reaction: (3Z)-dodecenoyl-CoA (MNXM1103969) + acetyl-CoA (MNXM1104266) + H2O2 (MNXM732620) = CoA (MNXM727276) + O2 (MNXM735438) + (2E,5Z)-tetradecadienoyl-CoA (MNXM741789) + H2O (WATER)
Mass and charge balanced.
Compounds:
- (3Z)-dodecenoyl-CoA (MNXM1103969; chebi:58543), C33H52N7O17P3S, charge -4, SMILES CCCCCCCC/C=C\CC(=O)SCCNC(=O)CCNC(=O)[C@H](O)C(C)(C)COP(=O)([O-])OP(=O)([O-])OC[C@H]1O[C@@H](N2C=NC3=C2N=CN=C3N)[C@H](O)[C@@H]1OP(=O)([O-])[O-]
- acetyl-CoA (MNXM1104266; chebi:57288), C23H34N7O17P3S, charge -4, SMILES CC(=O)SCCNC(=O)CCNC(=O)[C@H](O)C(C)(C)COP(=O)([O-])OP(=O)([O-])OC[C@H]1O[C@@H](N2C=NC3=C2N=CN=C3N)[C@H](O)[C@@H]1OP(=O)([O-])[O-]
- H2O2 (MNXM732620; chebi:16240), H2O2, charge 0, SMILES [H]OO[H]
- CoA (MNXM727276; chebi:57287), C21H32N7O16P3S, charge -4, SMILES CC(C)(COP(=O)([O-])OP(=O)([O-])OC[C@H]1O[C@@H](N2C=NC3=C2N=CN=C3N)[C@H](O)[C@@H]1OP(=O)([O-])[O-])[C@@H](O)C(=O)NCCC(=O)NCCS
- O2 (MNXM735438; chebi:15379), O2, charge 0, SMILES O=O
- (2E,5Z)-tetradecadienoyl-CoA (MNXM741789; chebi:87701), C35H54N7O17P3S, charge -4, SMILES CCCCCCCC/C=C\C/C=C/C(=O)SCCNC(=O)CCNC(=O)[C@H](O)C(C)(C)COP(=O)([O-])OP(=O)([O-])OC[C@H]1O[C@@H](N2C=NC3=C2N=CN=C3N)[C@H](O)[C@@H]1OP(=O)([O-])[O-]
- H2O (WATER; mnx:WATER), H2O, charge 0, SMILES [H]O[H]

The same reaction in each source database:
- MetaCyc RXN-14577: (2E,5Z)-tetradec-2,5-enoyl-CoA + dioxygen + H2O + coenzyme A => (3Z)-dodec-3-enoyl-CoA + hydrogen peroxide + acetyl-CoA
- ModelSEED rxn41018: H2O + O2 + CoA + 2-trans,5-cis-tetradecadienoyl-CoA = Acetyl-CoA + H2O2 + (3Z)-Dodecenoyl-CoA
